[glutamine synthetase] adenylyltransferase
Rhea reaction RHEA:18589

Enzyme classification: EC 2.7.7.42, [glutamine synthetase] adenylyltransferase
Equation: [glutamine synthetase]-L-tyrosine + ATP = [glutamine synthetase]-O(4)-(5'-adenylyl)-L-tyrosine + diphosphate
Left side:
- [glutamine synthetase]-L-tyrosine: GENERIC:10660; reactive part L-tyrosine residue (CHEBI:46858)
- ATP [ATP(4−)]: CHEBI:30616; formula C10H12N5O13P3, charge -4; SMILES Nc1ncnc2c1ncn2[C@@H]1O[C@H](COP(=O)([O-])OP(=O)([O-])OP(=O)([O-])[O-])[C@@H](O)[C@H]1O
Right side:
- [glutamine synthetase]-O(4)-(5'-adenylyl)-L-tyrosine: GENERIC:10661; reactive part L-tyrosine-O-adenyl residue (CHEBI:83624)
- diphosphate [diphosphate(3−)]: CHEBI:33019; formula HO7P2, charge -3; SMILES O=P([O-])([O-])OP(=O)([O-])O
Reaction SMILES (left to right): *N[C@@H](CC1=CC=C(O)C=C1)C(*)=O.NC1=NC=NC2=C1N=CN2[C@@H]1O[C@H](COP(=O)([O-])OP(=O)([O-])OP(=O)([O-])[O-])[C@@H](O)[C@H]1O>>*N[C@@H](CC1=CC=C(OP(=O)([O-])OC[C@H]2O[C@@H](N3/C=N\C4=C(N)N=CN=C43)[C@H](O)[C@@H]2O)C=C1)C(*)=O.O=P([O-])([O-])OP(=O)([O-])O
Status: approved, chemically balanced.
Gene Ontology function: GO:0008882 [glutamate-ammonia-ligase] adenylyltransferase activity
Cross-references: EcoCyc GSADENYLATION-RXN; MetaCyc GSADENYLATION-RXN; KEGG R03473
Specific form of: L-tyrosyl-[protein] + ATP = O-(5'-adenylyl)-L-tyrosyl-[protein] + diphosphate (RHEA:54288)

Enzymes curated in Swiss-Prot (136 proteins, 136 organisms):
- Escherichia coli (strain K12): glnE, Bifunctional glutamine synthetase adenylyltransferase/adenylyl-removing enzyme (P30870; experimental; PMID:4920894, PMID:9312015)
- Acinetobacter baylyi (strain ATCC 33305 / BD413 / ADP1): glnE, Bifunctional glutamine synthetase adenylyltransferase/adenylyl-removing enzyme (Q6FEI9; by sequence model)
- Agrobacterium fabrum (strain C58 / ATCC 33970) (Agrobacterium tumefaciens (strain C58)): glnE, Bifunctional glutamine synthetase adenylyltransferase/adenylyl-removing enzyme (Q8UGQ4; by sequence model)
- Alteromonas mediterranea (strain DSM 17117 / CIP 110805 / LMG 28347 / Deep ecotype): glnE, Bifunctional glutamine synthetase adenylyltransferase/adenylyl-removing enzyme (B4RTA0; by sequence model)
- Aromatoleum aromaticum (strain DSM 19018 / LMG 30748 / EbN1) (Azoarcus sp. (strain EbN1)): glnE, Bifunctional glutamine synthetase adenylyltransferase/adenylyl-removing enzyme (Q5P7S1; by sequence model)
- Bartonella henselae (strain ATCC 49882 / DSM 28221 / CCUG 30454 / Houston 1) (Rochalimaea henselae): glnE, Bifunctional glutamine synthetase adenylyltransferase/adenylyl-removing enzyme (Q6G488; by sequence model)
- Bartonella quintana (strain Toulouse) (Rochalimaea quintana): glnE, Bifunctional glutamine synthetase adenylyltransferase/adenylyl-removing enzyme (Q6G0B0; by sequence model)
- Bifidobacterium longum (strain DJO10A): glnE, Bifunctional glutamine synthetase adenylyltransferase/adenylyl-removing enzyme (B3DS62; by sequence model)
- Bifidobacterium longum (strain NCC 2705): glnE, Bifunctional glutamine synthetase adenylyltransferase/adenylyl-removing enzyme (Q8G654; by sequence model)
- Bifidobacterium longum subsp. infantis (strain ATCC 15697 / DSM 20088 / JCM 1222 / NCTC 11817 / S12): glnE, Bifunctional glutamine synthetase adenylyltransferase/adenylyl-removing enzyme (B7GRV5; by sequence model)
- Bordetella bronchiseptica (strain ATCC BAA-588 / NCTC 13252 / RB50) (Alcaligenes bronchisepticus): glnE, Bifunctional glutamine synthetase adenylyltransferase/adenylyl-removing enzyme (Q7WHH4; by sequence model)
- Bordetella parapertussis (strain 12822 / ATCC BAA-587 / NCTC 13253): glnE, Bifunctional glutamine synthetase adenylyltransferase/adenylyl-removing enzyme (Q7W993; by sequence model)
- Bordetella pertussis (strain Tohama I / ATCC BAA-589 / NCTC 13251): glnE, Bifunctional glutamine synthetase adenylyltransferase/adenylyl-removing enzyme (Q7VYQ0; by sequence model)
- Bradyrhizobium diazoefficiens (strain JCM 10833 / BCRC 13528 / IAM 13628 / NBRC 14792 / USDA 110): glnE, Bifunctional glutamine synthetase adenylyltransferase/adenylyl-removing enzyme (Q89QJ5; by sequence model)
- Bradyrhizobium sp. (strain BTAi1 / ATCC BAA-1182): glnE, Bifunctional glutamine synthetase adenylyltransferase/adenylyl-removing enzyme (A5EGB0; by sequence model)
- Bradyrhizobium sp. (strain ORS 278): glnE, Bifunctional glutamine synthetase adenylyltransferase/adenylyl-removing enzyme (A4YRN0; by sequence model)
- Brucella melitensis biotype 1 (strain ATCC 23456 / CCUG 17765 / NCTC 10094 / 16M): glnE, Bifunctional glutamine synthetase adenylyltransferase/adenylyl-removing enzyme (Q8YG35; by sequence model)
- Brucella suis biovar 1 (strain 1330): glnE, Bifunctional glutamine synthetase adenylyltransferase/adenylyl-removing enzyme (Q8G1U0; by sequence model)
- Burkholderia mallei (strain ATCC 23344): glnE, Bifunctional glutamine synthetase adenylyltransferase/adenylyl-removing enzyme (Q62HC7; by sequence model)
- Burkholderia pseudomallei (strain K96243): glnE, Bifunctional glutamine synthetase adenylyltransferase/adenylyl-removing enzyme (Q63R39; by sequence model)
- Caulobacter vibrioides (strain ATCC 19089 / CIP 103742 / CB 15) (Caulobacter crescentus): glnE, Bifunctional glutamine synthetase adenylyltransferase/adenylyl-removing enzyme (Q9A4S7; by sequence model)
- Chromobacterium violaceum (strain ATCC 12472 / DSM 30191 / JCM 1249 / CCUG 213 / NBRC 12614 / NCIMB 9131 / NCTC 9757 / MK): glnE, Bifunctional glutamine synthetase adenylyltransferase/adenylyl-removing enzyme (Q7NW95; by sequence model)
- Citrobacter koseri (strain ATCC BAA-895 / CDC 4225-83 / SGSC4696): glnE, Bifunctional glutamine synthetase adenylyltransferase/adenylyl-removing enzyme (A8APT2; by sequence model)
- Corynebacterium diphtheriae (strain ATCC 700971 / NCTC 13129 / Biotype gravis): glnE, Bifunctional glutamine synthetase adenylyltransferase/adenylyl-removing enzyme (Q6NG61; by sequence model)
- Corynebacterium efficiens (strain DSM 44549 / YS-314 / AJ 12310 / JCM 11189 / NBRC 100395): glnE, Bifunctional glutamine synthetase adenylyltransferase/adenylyl-removing enzyme (Q8FNL8; by sequence model)
- Corynebacterium glutamicum (strain ATCC 13032 / DSM 20300 / JCM 1318 / BCRC 11384 / CCUG 27702 / LMG 3730 / NBRC 12168 / NCIMB 10025 / NRRL B-2784 / 534): glnE, Bifunctional glutamine synthetase adenylyltransferase/adenylyl-removing enzyme (Q79VE2; by sequence model)
- Cutibacterium acnes (strain DSM 16379 / KPA171202) (Propionibacterium acnes): glnE, Bifunctional glutamine synthetase adenylyltransferase/adenylyl-removing enzyme (Q6A9Z4; by sequence model)
- Escherichia coli (strain ATCC 8739 / DSM 1576 / NBRC 3972 / NCIMB 8545 / WDCM 00012 / Crooks): glnE, Bifunctional glutamine synthetase adenylyltransferase/adenylyl-removing enzyme (B1IRR3; by sequence model)
- Escherichia coli (strain K12 / DH10B): glnE, Bifunctional glutamine synthetase adenylyltransferase/adenylyl-removing enzyme (B1XG58; by sequence model)
- Escherichia coli (strain K12 / MC4100 / BW2952): glnE, Bifunctional glutamine synthetase adenylyltransferase/adenylyl-removing enzyme (C4ZQX0; by sequence model)
- Escherichia coli (strain SE11): glnE, Bifunctional glutamine synthetase adenylyltransferase/adenylyl-removing enzyme (B6I424; by sequence model)
- Escherichia coli (strain SMS-3-5 / SECEC): glnE, Bifunctional glutamine synthetase adenylyltransferase/adenylyl-removing enzyme (B1LF44; by sequence model)
- Escherichia coli O127:H6 (strain E2348/69 / EPEC): glnE, Bifunctional glutamine synthetase adenylyltransferase/adenylyl-removing enzyme (B7UIW1; by sequence model)
- Escherichia coli O157:H7: glnE, Bifunctional glutamine synthetase adenylyltransferase/adenylyl-removing enzyme (Q8XBM3; by sequence model)
- Escherichia coli O157:H7 (strain EC4115 / EHEC): glnE, Bifunctional glutamine synthetase adenylyltransferase/adenylyl-removing enzyme (B5YR92; by sequence model)
- Escherichia coli O17:K52:H18 (strain UMN026 / ExPEC): glnE, Bifunctional glutamine synthetase adenylyltransferase/adenylyl-removing enzyme (B7ND41; by sequence model)
- Escherichia coli O45:K1 (strain S88 / ExPEC): glnE, Bifunctional glutamine synthetase adenylyltransferase/adenylyl-removing enzyme (B7MAC9; by sequence model)
- Escherichia coli O6:H1 (strain CFT073 / ATCC 700928 / UPEC): glnE, Bifunctional glutamine synthetase adenylyltransferase/adenylyl-removing enzyme (Q8FDH4; by sequence model)
- Escherichia coli O7:K1 (strain IAI39 / ExPEC): glnE, Bifunctional glutamine synthetase adenylyltransferase/adenylyl-removing enzyme (B7NJR6; by sequence model)
- Escherichia coli O8 (strain IAI1): glnE, Bifunctional glutamine synthetase adenylyltransferase/adenylyl-removing enzyme (B7LZK2; by sequence model)
- Escherichia coli O81 (strain ED1a): glnE, Bifunctional glutamine synthetase adenylyltransferase/adenylyl-removing enzyme (B7N0K2; by sequence model)
- Escherichia coli O9:H4 (strain HS): glnE, Bifunctional glutamine synthetase adenylyltransferase/adenylyl-removing enzyme (A8A4K7; by sequence model)
- Escherichia fergusonii (strain ATCC 35469 / DSM 13698 / CCUG 18766 / IAM 14443 / JCM 21226 / LMG 7866 / NBRC 102419 / NCTC 12128 / CDC 0568-73): glnE, Bifunctional glutamine synthetase adenylyltransferase/adenylyl-removing enzyme (B7LQD0; by sequence model)
- Haemophilus ducreyi (strain 35000HP / ATCC 700724): glnE, Bifunctional glutamine synthetase adenylyltransferase/adenylyl-removing enzyme (Q7VKZ4; by sequence model)
- Haemophilus influenzae (strain ATCC 51907 / DSM 11121 / KW20 / Rd): glnE, Bifunctional glutamine synthetase adenylyltransferase/adenylyl-removing enzyme (P44419; by sequence model)
- Hahella chejuensis (strain KCTC 2396): glnE, Bifunctional glutamine synthetase adenylyltransferase/adenylyl-removing enzyme (Q2SN48; by sequence model)
- Idiomarina loihiensis (strain ATCC BAA-735 / DSM 15497 / L2-TR): glnE, Bifunctional glutamine synthetase adenylyltransferase/adenylyl-removing enzyme (Q5QY18; by sequence model)
- Klebsiella pneumoniae subsp. pneumoniae (strain ATCC 700721 / MGH 78578): glnE, Bifunctional glutamine synthetase adenylyltransferase/adenylyl-removing enzyme (A6TE32; by sequence model)
- Klebsiella variicola (strain 342) (Klebsiella pneumoniae): glnE, Bifunctional glutamine synthetase adenylyltransferase/adenylyl-removing enzyme (B5XU39; by sequence model)
- Leifsonia xyli subsp. xyli (strain CTCB07): glnE, Bifunctional glutamine synthetase adenylyltransferase/adenylyl-removing enzyme (Q6AFH2; by sequence model)
- Mannheimia haemolytica (Pasteurella haemolytica): glnE, Bifunctional glutamine synthetase adenylyltransferase/adenylyl-removing enzyme (Q9FD13; by sequence model)
- Mannheimia succiniciproducens (strain KCTC 0769BP / MBEL55E): glnE, Bifunctional glutamine synthetase adenylyltransferase/adenylyl-removing enzyme (Q65T25; by sequence model)
- Mesorhizobium japonicum (strain LMG 29417 / CECT 9101 / MAFF 303099) (Mesorhizobium loti (strain MAFF 303099)): glnE, Bifunctional glutamine synthetase adenylyltransferase/adenylyl-removing enzyme (Q985F6; by sequence model)
- Methylococcus capsulatus (strain ATCC 33009 / NCIMB 11132 / Bath): glnE, Bifunctional glutamine synthetase adenylyltransferase/adenylyl-removing enzyme (Q605D9; by sequence model)
- Mycobacterium avium (strain 104): glnE, Bifunctional glutamine synthetase adenylyltransferase/adenylyl-removing enzyme (A0QEW1; by sequence model)
- Mycobacterium bovis (strain ATCC BAA-935 / AF2122/97): glnE, Bifunctional glutamine synthetase adenylyltransferase/adenylyl-removing enzyme (P69941; by sequence model)
- Mycobacterium leprae (strain TN): glnE, Bifunctional glutamine synthetase adenylyltransferase/adenylyl-removing enzyme (Q9CBT4; by sequence model)
- Mycobacterium marinum (strain ATCC BAA-535 / M): glnE, Bifunctional glutamine synthetase adenylyltransferase/adenylyl-removing enzyme (B2HHM1; by sequence model)
- Mycobacterium tuberculosis (strain ATCC 25618 / H37Rv): glnE, Bifunctional glutamine synthetase adenylyltransferase/adenylyl-removing enzyme (P9WN27; by sequence model)
- Mycobacterium tuberculosis (strain CDC 1551 / Oshkosh): glnE, Bifunctional glutamine synthetase adenylyltransferase/adenylyl-removing enzyme (P9WN26; by sequence model)
- Mycobacterium ulcerans (strain Agy99): glnE, Bifunctional glutamine synthetase adenylyltransferase/adenylyl-removing enzyme (A0PNH1; by sequence model)
- Mycolicibacterium paratuberculosis (strain ATCC BAA-968 / K-10) (Mycobacterium paratuberculosis): glnE, Bifunctional glutamine synthetase adenylyltransferase/adenylyl-removing enzyme (Q73YJ1; by sequence model)
- Mycolicibacterium smegmatis (strain ATCC 700084 / mc(2)155) (Mycobacterium smegmatis): glnE, Bifunctional glutamine synthetase adenylyltransferase/adenylyl-removing enzyme (A0R082; by sequence model)
- Neisseria meningitidis serogroup A / serotype 4A (strain DSM 15465 / Z2491): glnE, Bifunctional glutamine synthetase adenylyltransferase/adenylyl-removing enzyme (Q9JX72; by sequence model)
- Neisseria meningitidis serogroup B (strain ATCC BAA-335 / MC58): glnE, Bifunctional glutamine synthetase adenylyltransferase/adenylyl-removing enzyme (Q9K1D5; by sequence model)
- Nitrosococcus oceani (strain ATCC 19707 / BCRC 17464 / JCM 30415 / NCIMB 11848 / C-107): glnE, Bifunctional glutamine synthetase adenylyltransferase/adenylyl-removing enzyme (Q3JES8; by sequence model)
- Nitrosomonas europaea (strain ATCC 19718 / CIP 103999 / KCTC 2705 / NBRC 14298): glnE, Bifunctional glutamine synthetase adenylyltransferase/adenylyl-removing enzyme (Q81ZZ7; by sequence model)
- Nitrosomonas eutropha (strain DSM 101675 / C91 / Nm57): glnE, Bifunctional glutamine synthetase adenylyltransferase/adenylyl-removing enzyme (Q0AGL4; by sequence model)
- Nocardia farcinica (strain IFM 10152): glnE, Bifunctional glutamine synthetase adenylyltransferase/adenylyl-removing enzyme (Q5YZ84; by sequence model)
- Pasteurella multocida (strain Pm70): glnE, Bifunctional glutamine synthetase adenylyltransferase/adenylyl-removing enzyme (Q9CNQ2; by sequence model)
- Pectobacterium atrosepticum (strain SCRI 1043 / ATCC BAA-672) (Erwinia carotovora subsp. atroseptica): glnE, Bifunctional glutamine synthetase adenylyltransferase/adenylyl-removing enzyme (Q6D163; by sequence model)
- Photobacterium profundum (strain SS9): glnE, Bifunctional glutamine synthetase adenylyltransferase/adenylyl-removing enzyme (Q6LUZ6; by sequence model)
- Photorhabdus laumondii subsp. laumondii (strain DSM 15139 / CIP 105565 / TT01) (Photorhabdus luminescens subsp. laumondii): glnE, Bifunctional glutamine synthetase adenylyltransferase/adenylyl-removing enzyme (Q7N0C2; by sequence model)
- Proteus mirabilis (strain HI4320): glnE, Bifunctional glutamine synthetase adenylyltransferase/adenylyl-removing enzyme (B4EW47; by sequence model)
- Pseudomonas aeruginosa (strain ATCC 15692 / DSM 22644 / CIP 104116 / JCM 14847 / LMG 12228 / 1C / PRS 101 / PAO1): glnE, Bifunctional glutamine synthetase adenylyltransferase/adenylyl-removing enzyme (Q9HUF4; by sequence model)
- Pseudomonas putida (strain ATCC 47054 / DSM 6125 / CFBP 8728 / NCIMB 11950 / KT2440): glnE, Bifunctional glutamine synthetase adenylyltransferase/adenylyl-removing enzyme (Q88QZ4; by sequence model)
- Pseudomonas syringae pv. tomato (strain ATCC BAA-871 / DC3000): glnE, Bifunctional glutamine synthetase adenylyltransferase/adenylyl-removing enzyme (Q87VD5; by sequence model)
- Psychromonas ingrahamii (strain DSM 17664 / CCUG 51855 / 37): glnE, Bifunctional glutamine synthetase adenylyltransferase/adenylyl-removing enzyme (A1SRE0; by sequence model)
- Ralstonia nicotianae (strain ATCC BAA-1114 / GMI1000) (Ralstonia solanacearum): glnE, Bifunctional glutamine synthetase adenylyltransferase/adenylyl-removing enzyme (Q8XW19; by sequence model)
- Rhizobium meliloti (strain 1021) (Ensifer meliloti) (Sinorhizobium meliloti): glnE, Bifunctional glutamine synthetase adenylyltransferase/adenylyl-removing enzyme (Q92R86; by sequence model)
- Rhodopseudomonas palustris (strain ATCC BAA-98 / CGA009): glnE, Bifunctional glutamine synthetase adenylyltransferase/adenylyl-removing enzyme (Q6N8H0; by sequence model)
- Rhodopseudomonas palustris (strain BisB5): glnE, Bifunctional glutamine synthetase adenylyltransferase/adenylyl-removing enzyme (Q139J0; by sequence model)
- Rhodopseudomonas palustris (strain HaA2): glnE, Bifunctional glutamine synthetase adenylyltransferase/adenylyl-removing enzyme (Q2IUH4; by sequence model)
- Rhodopseudomonas palustris (strain TIE-1): glnE, Bifunctional glutamine synthetase adenylyltransferase/adenylyl-removing enzyme (B3QBR5; by sequence model)
- Salmonella agona (strain SL483): glnE, Bifunctional glutamine synthetase adenylyltransferase/adenylyl-removing enzyme (B5F697; by sequence model)
- Salmonella arizonae (strain ATCC BAA-731 / CDC346-86 / RSK2980): glnE, Bifunctional glutamine synthetase adenylyltransferase/adenylyl-removing enzyme (A9MPW2; by sequence model)
- Salmonella choleraesuis (strain SC-B67): glnE, Bifunctional glutamine synthetase adenylyltransferase/adenylyl-removing enzyme (Q57JQ8; by sequence model)
- Salmonella dublin (strain CT_02021853): glnE, Bifunctional glutamine synthetase adenylyltransferase/adenylyl-removing enzyme (B5FHT6; by sequence model)
- Salmonella enteritidis PT4 (strain P125109): glnE, Bifunctional glutamine synthetase adenylyltransferase/adenylyl-removing enzyme (B5QZ37; by sequence model)
- Salmonella gallinarum (strain 287/91 / NCTC 13346): glnE, Bifunctional glutamine synthetase adenylyltransferase/adenylyl-removing enzyme (B5REF9; by sequence model)
- Salmonella heidelberg (strain SL476): glnE, Bifunctional glutamine synthetase adenylyltransferase/adenylyl-removing enzyme (B4TI52; by sequence model)
- Salmonella newport (strain SL254): glnE, Bifunctional glutamine synthetase adenylyltransferase/adenylyl-removing enzyme (B4T671; by sequence model)
- Salmonella paratyphi A (strain AKU_12601): glnE, Bifunctional glutamine synthetase adenylyltransferase/adenylyl-removing enzyme (B5BG12; by sequence model)
- Salmonella paratyphi A (strain ATCC 9150 / SARB42): glnE, Bifunctional glutamine synthetase adenylyltransferase/adenylyl-removing enzyme (Q5PC85; by sequence model)
- Salmonella paratyphi B (strain ATCC BAA-1250 / SPB7): glnE, Bifunctional glutamine synthetase adenylyltransferase/adenylyl-removing enzyme (A9N5X9; by sequence model)
- Salmonella paratyphi C (strain RKS4594): glnE, Bifunctional glutamine synthetase adenylyltransferase/adenylyl-removing enzyme (C0PYX4; by sequence model)
- Salmonella schwarzengrund (strain CVM19633): glnE, Bifunctional glutamine synthetase adenylyltransferase/adenylyl-removing enzyme (B4TVT5; by sequence model)
- Salmonella typhi: glnE, Bifunctional glutamine synthetase adenylyltransferase/adenylyl-removing enzyme (Q8Z3N1; by sequence model)
- Salmonella typhimurium (strain LT2 / SGSC1412 / ATCC 700720): glnE, Bifunctional glutamine synthetase adenylyltransferase/adenylyl-removing enzyme (Q8ZLY6; by sequence model)
- Serratia proteamaculans (strain 568): glnE, Bifunctional glutamine synthetase adenylyltransferase/adenylyl-removing enzyme (A8GJU4; by sequence model)
- Shewanella amazonensis (strain ATCC BAA-1098 / SB2B): glnE, Bifunctional glutamine synthetase adenylyltransferase/adenylyl-removing enzyme (A1S909; by sequence model)
- Shewanella frigidimarina (strain NCIMB 400): glnE, Bifunctional glutamine synthetase adenylyltransferase/adenylyl-removing enzyme (Q07Y17; by sequence model)
- Shewanella loihica (strain ATCC BAA-1088 / PV-4): glnE, Bifunctional glutamine synthetase adenylyltransferase/adenylyl-removing enzyme (A3QAK2; by sequence model)
- Shewanella oneidensis (strain ATCC 700550 / JCM 31522 / CIP 106686 / LMG 19005 / NCIMB 14063 / MR-1): glnE, Bifunctional glutamine synthetase adenylyltransferase/adenylyl-removing enzyme (Q8EAY1; by sequence model)
- Shewanella sediminis (strain HAW-EB3): glnE, Bifunctional glutamine synthetase adenylyltransferase/adenylyl-removing enzyme (A8G014; by sequence model)
- Shewanella woodyi (strain ATCC 51908 / MS32): glnE, Bifunctional glutamine synthetase adenylyltransferase/adenylyl-removing enzyme (B1KE36; by sequence model)
- Shigella boydii serotype 18 (strain CDC 3083-94 / BS512): glnE, Bifunctional glutamine synthetase adenylyltransferase/adenylyl-removing enzyme (B2U1F8; by sequence model)
- Shigella boydii serotype 4 (strain Sb227): glnE, Bifunctional glutamine synthetase adenylyltransferase/adenylyl-removing enzyme (Q31WY2; by sequence model)
- Shigella dysenteriae serotype 1 (strain Sd197): glnE, Bifunctional glutamine synthetase adenylyltransferase/adenylyl-removing enzyme (Q32BR1; by sequence model)
- Shigella flexneri: glnE, Bifunctional glutamine synthetase adenylyltransferase/adenylyl-removing enzyme (Q7UBI7; by sequence model)
- Shigella sonnei (strain Ss046): glnE, Bifunctional glutamine synthetase adenylyltransferase/adenylyl-removing enzyme (Q3YXI9; by sequence model)
- Stenotrophomonas maltophilia (strain K279a): glnE, Bifunctional glutamine synthetase adenylyltransferase/adenylyl-removing enzyme (B2FKU9; by sequence model)
- Stenotrophomonas maltophilia (strain R551-3): glnE, Bifunctional glutamine synthetase adenylyltransferase/adenylyl-removing enzyme (B4SHL3; by sequence model)
- Streptomyces avermitilis (strain ATCC 31267 / DSM 46492 / JCM 5070 / NBRC 14893 / NCIMB 12804 / NRRL 8165 / MA-4680): glnE, Bifunctional glutamine synthetase adenylyltransferase/adenylyl-removing enzyme (Q81ZW1; by sequence model)
- Streptomyces coelicolor (strain ATCC BAA-471 / A3(2) / M145): glnE, Bifunctional glutamine synthetase adenylyltransferase/adenylyl-removing enzyme (Q8CK02; by sequence model)
- Thioalkalivibrio sulfidiphilus (strain HL-EbGR7): glnE, Bifunctional glutamine synthetase adenylyltransferase/adenylyl-removing enzyme (B8GL43; by sequence model)
- Vibrio cholerae serotype O1 (strain ATCC 39315 / El Tor Inaba N16961): glnE, Bifunctional glutamine synthetase adenylyltransferase/adenylyl-removing enzyme (Q9KPD4; by sequence model)
- Vibrio parahaemolyticus serotype O3:K6 (strain RIMD 2210633): glnE, Bifunctional glutamine synthetase adenylyltransferase/adenylyl-removing enzyme (Q87SK0; by sequence model)
- Vibrio vulnificus (strain CMCP6): glnE, Bifunctional glutamine synthetase adenylyltransferase/adenylyl-removing enzyme (Q8DEH6; by sequence model)
- Vibrio vulnificus (strain YJ016): glnE, Bifunctional glutamine synthetase adenylyltransferase/adenylyl-removing enzyme (Q7MNY4; by sequence model)
- Xanthobacter versatilis: glnE, Bifunctional glutamine synthetase adenylyltransferase/adenylyl-removing enzyme (A7IL55; by sequence model)
- Xanthomonas campestris pv. campestris (strain 8004): glnE, Bifunctional glutamine synthetase adenylyltransferase/adenylyl-removing enzyme (Q4UZ80; by sequence model)
- Xanthomonas campestris pv. campestris (strain ATCC 33913 / DSM 3586 / NCPPB 528 / LMG 568 / P 25): glnE, Bifunctional glutamine synthetase adenylyltransferase/adenylyl-removing enzyme (Q8P4V7; by sequence model)
- Xanthomonas campestris pv. campestris (strain B100): glnE, Bifunctional glutamine synthetase adenylyltransferase/adenylyl-removing enzyme (B0RN79; by sequence model)
- Xanthomonas citri pv. citri (strain 306): glnE, Bifunctional glutamine synthetase adenylyltransferase/adenylyl-removing enzyme (Q8PPY3; by sequence model)
- Xanthomonas oryzae pv. oryzae (strain MAFF 311018): glnE, Bifunctional glutamine synthetase adenylyltransferase/adenylyl-removing enzyme (Q2NY41; by sequence model)
- Yersinia enterocolitica serotype O:8 / biotype 1B (strain NCTC 13174 / 8081): glnE, Bifunctional glutamine synthetase adenylyltransferase/adenylyl-removing enzyme (A1JQV7; by sequence model)
- Yersinia pestis: glnE, Bifunctional glutamine synthetase adenylyltransferase/adenylyl-removing enzyme (Q8ZI61; by sequence model)
- Yersinia pestis (strain Pestoides F): glnE, Bifunctional glutamine synthetase adenylyltransferase/adenylyl-removing enzyme (A4THT8; by sequence model)
- Yersinia pestis bv. Antiqua (strain Angola): glnE, Bifunctional glutamine synthetase adenylyltransferase/adenylyl-removing enzyme (A9R7D6; by sequence model)
- Yersinia pestis bv. Antiqua (strain Antiqua): glnE, Bifunctional glutamine synthetase adenylyltransferase/adenylyl-removing enzyme (Q1C373; by sequence model)
- Yersinia pestis bv. Antiqua (strain Nepal516): glnE, Bifunctional glutamine synthetase adenylyltransferase/adenylyl-removing enzyme (Q1CMD5; by sequence model)
- Yersinia pseudotuberculosis serotype I (strain IP32953): glnE, Bifunctional glutamine synthetase adenylyltransferase/adenylyl-removing enzyme (Q665V2; by sequence model)
- Yersinia pseudotuberculosis serotype IB (strain PB1/+): glnE, Bifunctional glutamine synthetase adenylyltransferase/adenylyl-removing enzyme (B2K2H5; by sequence model)
- Yersinia pseudotuberculosis serotype O:1b (strain IP 31758): glnE, Bifunctional glutamine synthetase adenylyltransferase/adenylyl-removing enzyme (A7FE78; by sequence model)
- Yersinia pseudotuberculosis serotype O:3 (strain YPIII): glnE, Bifunctional glutamine synthetase adenylyltransferase/adenylyl-removing enzyme (B1JM25; by sequence model)

Literature: PMID:4861255, PMID:4298074, PMID:4402680, PMID:20887734, PMID:4867671, PMID:4920894
